Tyrosine-protein phosphatase MSG5 (MSG5, YNL053W, UniProt P38590)

Organism: Saccharomyces cerevisiae S288C
EC: 3.1.3.48
General function: regulation of MAPK export from nucleus
Specific function: Dual specificity phosphatase that dephosphorylates MAP kinase FUS3 on both a Tyr and a Ser or Thr. Has a role in adaptation to pheromone.

Pathways:
Stress-activated signalling pathways: cell wall stress test 1 (PW007861); Stress-activated signalling pathways: pheromone stress test 1 (PW012843); Stress-activated signalling pathways: starvation test 1 (PW003483)

Gene Ontology:
Function: nucleus; cytoplasm; regulation of fungal-type cell wall organization; adaptation of signaling pathway by response to pheromone involved in conjugation with cellular fusion; cell cycle; protein tyrosine phosphatase activity; protein dephosphorylation; inactivation of MAPK activity involved in cell wall organization or biogenesis; MAP kinase tyrosine/serine/threonine phosphatase activity; protein tyrosine/serine/threonine phosphatase activity; inactivation of MAPK activity involved in conjugation with cellular fusion; regulation of MAPK export from nucleus